MNXR193740: reaction in the MetaNetX namespace

Reaction: UDP (MNXM1102128) + beta-D-GlcA-(1->3)-2-O-Ac-alpha-D-Gal-(1->3)-alpha-L-Fuc-(1->4)-3-O-Ac-alpha-L-Fuc-(1->3)-alpha-D-Glc-PP-Und (MNXM1132788) + H(+) (MNXM1) = UDP-alpha-D-glucuronate (MNXM1104890) + 2-O-Ac-alpha-D-Gal-(1->3)-alpha-L-Fuc-(1->4)-2/3-O-Ac-alpha-L-Fuc-(1->3)-alpha-D-Glc-PP-Und (MNXM819625)
Mass and charge balanced.
Compounds:
- UDP (MNXM1102128; chebi:58223), C9H11N2O12P2, charge -3, SMILES O=C1C=CN([C@@H]2O[C@H](COP(=O)([O-])OP(=O)([O-])[O-])[C@@H](O)[C@H]2O)C(=O)N1
- beta-D-GlcA-(1->3)-2-O-Ac-alpha-D-Gal-(1->3)-alpha-L-Fuc-(1->4)-3-O-Ac-alpha-L-Fuc-(1->3)-alpha-D-Glc-PP-Und (MNXM1132788; metacycM:CPD-24198), C89H141O33P2, charge -3, SMILES CC(=O)O[C@H]1[C@@H](O[C@H]2[C@H](O)[C@H](O[C@H]3[C@@H](OC(C)=O)[C@H](O)[C@H](O[C@@H]4[C@@H](O)[C@@H](OP(=O)([O-])OP(=O)([O-])OC/C=C(/C)CC/C=C(/C)CC/C=C(/C)CC/C=C(/C)CC/C=C(/C)CC/C=C(/C)CC/C=C(/C)CC/C=C(/C)CC/C=C(\C)CC/C=C(\C)CCC=C(C)C)O[C@H](CO)[C@H]4O)O[C@H]3C)O[C@@H](C)[C@H]2O)O[C@H](CO)[C@H](O)[C@@H]1O[C@@H]1O[C@H](C(=O)[O-])[C@@H](O)[C@H](O)[C@H]1O
- H(+) (MNXM1; mnx:PROTON), H, charge 1, SMILES [H+]
- UDP-alpha-D-glucuronate (MNXM1104890; chebi:58052), C15H19N2O18P2, charge -3, SMILES O=C1C=CN([C@@H]2O[C@H](COP(=O)([O-])OP(=O)([O-])O[C@H]3O[C@H](C(=O)[O-])[C@@H](O)[C@H](O)[C@H]3O)[C@@H](O)[C@H]2O)C(=O)N1
- 2-O-Ac-alpha-D-Gal-(1->3)-alpha-L-Fuc-(1->4)-2/3-O-Ac-alpha-L-Fuc-(1->3)-alpha-D-Glc-PP-Und (MNXM819625; metacycM:CPD0-2666), C83H134O27P2, charge -2, SMILES CC(=O)O[C@H]1[C@@H](O[C@H]2[C@H](O)[C@H](O[C@H]3[C@@H](OC(C)=O)[C@H](O)[C@H](O[C@@H]4[C@@H](O)[C@@H](OP(=O)([O-])OP(=O)([O-])OC/C=C(/C)CC/C=C(/C)CC/C=C(/C)CC/C=C(/C)CC/C=C(/C)CC/C=C(/C)CC/C=C(/C)CC/C=C(/C)CC/C=C(\C)CC/C=C(\C)CCC=C(C)C)O[C@H](CO)[C@H]4O)O[C@H]3C)O[C@@H](C)[C@H]2O)O[C@H](CO)[C@H](O)[C@@H]1O
EC numbers: 2.4.1

The same reaction in each source database:
- MetaCyc RXN-22216: UDP-alpha-D-glucuronate + 2-O-Ac-alpha-D-Gal-(1->3)-alpha-L-Fuc-(1->4)-2/3-O-Ac-alpha-L-Fuc-(1->3)-alpha-D-Glc-PP-Und => beta-D-GlcA-(1->3)-2-O-Ac-alpha-D-Gal-(1->3)-alpha-L-Fuc-(1->4)-3-O-Ac-alpha-L-Fuc-(1->3)-alpha-D-Glc-PP-Und + UDP + H+
